Text mining of the figure suggests these Homo sapiens genes: HMBS, UROD, PPOX, HARS2, UROS, HMOX1, ALAD, CPO, POR

Caption: The plant tetrapyrrole pathway with key enzymes and gun mutants. ALA, 5-aminolevulinic acid; HEMA, glutamyl-tRNA reductase; GSA, glutamate-1-semialdehyde 2,1-aminomutase; ALAD, 5-aminolevulinate dehydratase; PBGD, porphobilinogen deaminase; UROS, uroporphyrinogen III synthase; UROD, uroporphyrinogen III decarboxylase; CPO, coproporphyrinogen III oxidase; PPO, protoporphyrinogen IX oxidase; CHLH, Mg-chelatase H subunit; CHLI, Mg-chelatase I subunit; CHLD, Mg-chelatase D subunit; GUN4, regulator of Mg-chelatase; CHLM, Mg-proto IX methyltransferase; CRD1, Mg-proto IX monomethylester cyclase; POR, NADPH:protochlorophyllide oxidoreductase A, B and C; DVR, divinyl-protochlorophyllide reductase; CHLG, chlorophyll synthase; CAO, chlorophyllide a oxygenase; FC, ferrochelatase; HO, heme oxygenase; HY2, phytochromobilin synthase.
Paper: A model for tetrapyrrole synthesis as the primary mechanism for plastid-to-nucleus signaling during chloroplast biogenesis. Matthew J. Terry, et al. Front Plant Sci. 2013;4:14. PMC3570980, F2
Pathway figure: The plant tetrapyrrole pathway with key enzymes and gun mutants
